Pathway: phospholipid metabolism
Organism: Staphylococcus epidermidis (strain ATCC 12228 / FDA PCI 1200)

Class: Lipid metabolism

Member: Phosphate acyltransferase, gene plsX (SE_0904), UniProt Q8CPI5, EC 2.3.1.274
  a fatty acyl-[ACP] + phosphate = an acyl phosphate + holo-[ACP] [RHEA:42292]
  Location: Cytoplasm
  Function: Catalyzes the reversible formation of acyl-phosphate (acyl-PO(4)) from acyl-[acyl-carrier-protein] (acyl-ACP). This enzyme utilizes acyl-ACP as fatty acyl donor, but not acyl-CoA.
  Evidence for the pathway: by sequence model
Member: Glycerol-3-phosphate acyltransferase, gene plsY (SE_1035), UniProt P59253, EC 2.3.1.275
  an acyl phosphate + sn-glycerol 3-phosphate = a 1-acyl-sn-glycero-3-phosphate + phosphate [RHEA:34075]
  Location: Cell membrane; Multi-pass membrane protein
  Evidence for the pathway: by sequence model
